Candidate Homo sapiens genes, from OCR of the figure and alias matching: TLR2, HMGB1, TLR4

Caption: Schematic representation of the mechanistic role of pregabalin in repressing microglia activation and neuronal damage in RIBI
Paper: Pregabalin mitigates microglial activation and neuronal injury by inhibiting HMGB1 signaling pathway in radiation-induced brain injury. Zhan Zhang, et al. J Neuroinflammation. 2022;19:231. PMC9490947, F8
Pathway figure: Pregabalin mitigates microglial activation and neuronal injury by inhibiting HMGB1 signaling pathway in radiation-induced brain injury
